iEC1364_W: Glycerophospholipid metabolism (part 1 of 2)
Organism: Escherichia coli W
248 reactions and 26 genes.
The model file names no subsystems; reactions are grouped by the subsystem or pathway that their identifiers have in BiGG, VMH, KEGG or MetaCyc, so a group may be only a fragment of its pathway.

reaction | equation | compartment | EC | gene rule | PMID
ACPPAT120: Acyl-(acyl carrier protein):phosphate acyltransferase (C12:0) | Dodecanoyl-ACP (n-C12:0ACP) + H+ + Phosphate → Acyl carrier protein + Dodecanoly-phosphate (n-C12:0) | cytosol | - | acpP [ECW_m1202] and plsX [ECW_m1198] | -
APG3PAT120: Acyl-phosphate:glycerol-3-phosphate acyltransferase (C12:0) | Dodecanoly-phosphate (n-C12:0) + Glycerol 3-phosphate → 1-dodecanoyl-sn-glycerol 3-phosphate + H+ + Phosphate | cytosol | - | ygiH [ECW_m3326] | -
AGPAT120: 1-tetradecanoyl-sn-glycerol 3-phosphate O-acyltransferase (n-C12:0) | 1-dodecanoyl-sn-glycerol 3-phosphate + Dodecanoyl-ACP (n-C12:0ACP) → Acyl carrier protein + 1,2-didodecanoyl-sn-glycerol 3-phosphate | cytosol | 2.3.1.51 | plsC [ECW_m3288] | -
DASYN120: CDP-diacylglycerol synthetase (n-C12:0) | CTP + H+ + 1,2-didodecanoyl-sn-glycerol 3-phosphate → CDP-1,2-didodecanoylglycerol + Diphosphate | cytosol | 2.7.7.41 | cdsA [ECW_m0171] | -
CDAPPA120: CDP-Diacylglycerol pyrophostatase (n-C12:0) | CDP-1,2-didodecanoylglycerol + H2O → CMP + 2 H+ + 1,2-didodecanoyl-sn-glycerol 3-phosphate | cytosol | 3.6.1.26 | cdh [ECW_m4270] | -
PAPA120: Phosphatidate phosphatase (n-C12:0) | H2O + 1,2-didodecanoyl-sn-glycerol 3-phosphate → 1,2-Diacyl-sn-glycerol (didodecanoyl, n-C12:0) + Phosphate | cytosol | - | pgpB [ECW_m1372] | -
DAGK120: Diacylglycerol kinase (n-C12:0) | 1,2-Diacyl-sn-glycerol (didodecanoyl, n-C12:0) + ATP → ADP + H+ + 1,2-didodecanoyl-sn-glycerol 3-phosphate | cytosol | - | dgkA [ECW_m4408] | -
PGSA120: Phosphatidylglycerol synthase (n-C12:0) | CDP-1,2-didodecanoylglycerol + Glycerol 3-phosphate → CMP + H+ + Phosphatidylglycerophosphate (didodecanoyl, n-C12:0) | cytosol | 2.7.8.5 | pgsA [ECW_m2086] | -
PGPP120: Phosphatidylglycerol phosphate phosphatase (n-C14:0) | H2O + Phosphatidylglycerophosphate (didodecanoyl, n-C12:0) → Phosphatidylglycerol (didodecanoyl, n-C12:0) + Phosphate | cytosol | 3.1.3.27 | pgpB [ECW_m1372] or pgpA [ECW_m0487] | -
LPLIPAL2ATE120: Lysophospholipase L2 (acyltransferase, 2-acyl-glycerophosphoethanolamine, n-C12:0) | 2-Acyl-sn-glycero-3-phosphoethanolamine (n-C12:0) + Phosphatidylglycerol (didodecanoyl, n-C12:0) → Acyl phosphatidylglycerol (n-C12:0) + Sn-Glycero-3-phosphoethanolamine | cytosol | - | pldB [ECW_m4127] | -
GPDDA2: Glycerophosphodiester phosphodiesterase (Glycerophosphoethanolamine) | Sn-Glycero-3-phosphoethanolamine + H2O → Ethanolamine + Glycerol 3-phosphate + H+ | cytosol | 3.1.4.46, 3.1.4.2 | ugpQ [ECW_m3708] | -
APG3PAT140: Acyl-phosphate:glycerol-3-phosphate acyltransferase (C14:0) | Glycerol 3-phosphate + Tetradecanoyl-phosphate (n-C14:0) → 1-tetradecanoyl-sn-glycerol 3-phosphate + H+ + Phosphate | cytosol | - | ygiH [ECW_m3326] | -
AGPAT140: 1-tetradecanoyl-sn-glycerol 3-phosphate O-acyltransferase (n-C14:0) | 1-tetradecanoyl-sn-glycerol 3-phosphate + Myristoyl-ACP (n-C14:0ACP) → Acyl carrier protein + 1,2-ditetradecanoyl-sn-glycerol 3-phosphate | cytosol | 2.3.1.51 | plsC [ECW_m3288] | -
DASYN140: CDP-diacylglycerol synthetase (n-C14:0) | CTP + H+ + 1,2-ditetradecanoyl-sn-glycerol 3-phosphate → CDP-1,2-ditetradecanoylglycerol + Diphosphate | cytosol | 2.7.7.41 | cdsA [ECW_m0171] | -
CDAPPA140: CDP-Diacylglycerol pyrophostatase (n-C14:0) | CDP-1,2-ditetradecanoylglycerol + H2O → CMP + 2 H+ + 1,2-ditetradecanoyl-sn-glycerol 3-phosphate | cytosol | 3.6.1.26 | cdh [ECW_m4270] | -
PAPA140: Phosphatidate phosphatase (n-C14:0) | H2O + 1,2-ditetradecanoyl-sn-glycerol 3-phosphate → 1,2-Diacyl-sn-glycerol (ditetradecanoyl, n-C14:0) + Phosphate | cytosol | - | pgpB [ECW_m1372] | -
DAGK140: Diacylglycerol kinase (n-C14:0) | 1,2-Diacyl-sn-glycerol (ditetradecanoyl, n-C14:0) + ATP → ADP + H+ + 1,2-ditetradecanoyl-sn-glycerol 3-phosphate | cytosol | - | dgkA [ECW_m4408] | -
PGSA140: Phosphatidylglycerol synthase (n-C14:0) | CDP-1,2-ditetradecanoylglycerol + Glycerol 3-phosphate → CMP + H+ + Phosphatidylglycerophosphate (ditetradecanoyl, n-C14:0) | cytosol | - | pgsA [ECW_m2086] | -
PGPP140: Phosphatidylglycerol phosphate phosphatase (n-C14:0) | H2O + Phosphatidylglycerophosphate (ditetradecanoyl, n-C14:0) → Phosphatidylglycerol (ditetradecanoyl, n-C14:0) + Phosphate | cytosol | - | pgpB [ECW_m1372] or pgpA [ECW_m0487] | -
LPLIPAL2ATE140: Lysophospholipase L2 (acyltransferase, 2-acyl-glycerophosphoethanolamine, n-C14:0) | 2-Acyl-sn-glycero-3-phosphoethanolamine (n-C14:0) + Phosphatidylglycerol (ditetradecanoyl, n-C14:0) → Acyl phosphatidylglycerol (n-C14:0) + Sn-Glycero-3-phosphoethanolamine | cytosol | - | pldB [ECW_m4127] | -
LPLIPAL2ATG140: Lysophospholipase L2 (acyltransferase, 2-acyl-glycerophosphoglycerol, n-C14:0) | 2-Acyl-sn-glycero-3-phosphoglycerol (n-C14:0) + Phosphatidylglycerol (ditetradecanoyl, n-C14:0) → Acyl phosphatidylglycerol (n-C14:0) + Glycerophosphoglycerol | cytosol | - | pldB [ECW_m4127] | -
GPDDA4: Glycerophosphodiester phosphodiesterase (Glycerophosphoglycerol) | Glycerophosphoglycerol + H2O → Glycerol 3-phosphate + Glycerol + H+ | cytosol | 3.1.4.46 | ugpQ [ECW_m3708] | -
APG3PAT141: Acyl-phosphate:glycerol-3-phosphate acyltransferase (C14:1) | Glycerol 3-phosphate + Tetradecanoyl-phosphate (n-C14:1) → 1-tetradec-7-enoyl-sn-glycerol 3-phosphate + H+ + Phosphate | cytosol | - | ygiH [ECW_m3326] | -
AGPAT141: 1-tetradec-7-enoyl-sn-glycerol 3-phosphate O-acyltransferase (n-C14:1) | 1-tetradec-7-enoyl-sn-glycerol 3-phosphate + Cis-tetradec-7-enoyl-[acyl-carrier protein] (n-C14:1) → Acyl carrier protein + 1,2-ditetradec-7-enoyl-sn-glycerol 3-phosphate | cytosol | 2.3.1.51 | plsC [ECW_m3288] | -
DASYN141: CDP-diacylglycerol synthetase (n-C14:1) | CTP + H+ + 1,2-ditetradec-7-enoyl-sn-glycerol 3-phosphate → CDP-1,2-ditetradec-7-enoylglycerol + Diphosphate | cytosol | 2.7.7.41 | cdsA [ECW_m0171] | -
CDAPPA141: CDP-Diacylglycerol pyrophostatase (n-C14:1) | CDP-1,2-ditetradec-7-enoylglycerol + H2O → CMP + 2 H+ + 1,2-ditetradec-7-enoyl-sn-glycerol 3-phosphate | cytosol | 3.6.1.26 | cdh [ECW_m4270] | -
PAPA141: Phosphatidate phosphatase (n-C14:1) | H2O + 1,2-ditetradec-7-enoyl-sn-glycerol 3-phosphate → 1,2-Diacyl-sn-glycerol (ditetradec-7-enoyl, n-C14:1) + Phosphate | cytosol | - | pgpB [ECW_m1372] | -
DAGK141: Diacylglycerol kinase (n-C14:1) | 1,2-Diacyl-sn-glycerol (ditetradec-7-enoyl, n-C14:1) + ATP → ADP + H+ + 1,2-ditetradec-7-enoyl-sn-glycerol 3-phosphate | cytosol | - | dgkA [ECW_m4408] | -
PGSA141: Phosphatidylglycerol synthase (n-C14:1) | CDP-1,2-ditetradec-7-enoylglycerol + Glycerol 3-phosphate → CMP + H+ + Phosphatidylglycerophosphate (ditetradec-7-enoyl, n-C14:1) | cytosol | - | pgsA [ECW_m2086] | -
PGPP141: Phosphatidylglycerol phosphate phosphatase (n-C14:1) | H2O + Phosphatidylglycerophosphate (ditetradec-7-enoyl, n-C14:1) → Phosphatidylglycerol (ditetradec-7-enoyl, n-C14:1) + Phosphate | cytosol | - | pgpB [ECW_m1372] or pgpA [ECW_m0487] | -
LPLIPAL2ATE141: Lysophospholipase L2 (acyltransferase, 2-acyl-glycerophosphoethanolamine, n-C14:1) | 2-Acyl-sn-glycero-3-phosphoethanolamine (n-C14:1) + Phosphatidylglycerol (ditetradec-7-enoyl, n-C14:1) → Acyl phosphatidylglycerol (n-C14:1) + Sn-Glycero-3-phosphoethanolamine | cytosol | - | pldB [ECW_m4127] | -
LPLIPAL2ATG141: Lysophospholipase L2 (acyltransferase, 2-acyl-glycerophosphoglycerol, n-C14:1) | 2-Acyl-sn-glycero-3-phosphoglycerol (n-C14:1) + Phosphatidylglycerol (ditetradec-7-enoyl, n-C14:1) → Acyl phosphatidylglycerol (n-C14:1) + Glycerophosphoglycerol | cytosol | - | pldB [ECW_m4127] | -
PSSA141: Phosphatidylserine syntase (n-C14:1) | CDP-1,2-ditetradec-7-enoylglycerol + L-Serine → CMP + H+ + Phosphatidylserine (ditetradec-7-enoyl, n-C14:1) | cytosol | - | pssA [ECW_m2814] | -
PSD141: Phosphatidylserine decarboxylase (n-C14:1) | H+ + Phosphatidylserine (ditetradec-7-enoyl, n-C14:1) → CO2 + Phosphatidylethanolamine (ditetradec-7-enoyl, n-C14:1) | cytosol | - | psd [ECW_m4522] | -
APG3PAT160: Acyl-phosphate:glycerol-3-phosphate acyltransferase (C16:0) | Glycerol 3-phosphate + Hexadecanoyl-phosphate (n-C16:0) → 1-hexadecanoyl-sn-glycerol 3-phosphate + H+ + Phosphate | cytosol | - | ygiH [ECW_m3326] | -
AGPAT160: 1-hexadecanoyl-sn-glycerol 3-phosphate O-acyltransferase (n-C16:0) | 1-hexadecanoyl-sn-glycerol 3-phosphate + Palmitoyl-ACP (n-C16:0ACP) → Acyl carrier protein + 1,2-dihexadecanoyl-sn-glycerol 3-phosphate | cytosol | 2.3.1.51 | plsC [ECW_m3288] | -
DASYN160: CDP-diacylglycerol synthetase (n-C16:0) | CTP + H+ + 1,2-dihexadecanoyl-sn-glycerol 3-phosphate → CDP-1,2-dihexadecanoylglycerol + Diphosphate | cytosol | 2.7.7.41 | cdsA [ECW_m0171] | -
CDAPPA160: CDP-Diacylglycerol pyrophostatase (n-C16:0) | CDP-1,2-dihexadecanoylglycerol + H2O → CMP + 2 H+ + 1,2-dihexadecanoyl-sn-glycerol 3-phosphate | cytosol | 3.6.1.26 | cdh [ECW_m4270] | -
PAPA160: Phosphatidate phosphatase (n-C16:0) | H2O + 1,2-dihexadecanoyl-sn-glycerol 3-phosphate → 1,2-Diacyl-sn-glycerol (dihexadecanoyl, n-C16:0) + Phosphate | cytosol | 3.1.3.4 | pgpB [ECW_m1372] | -
DAGK160: Diacylglycerol kinase (n-C16:0) | 1,2-Diacyl-sn-glycerol (dihexadecanoyl, n-C16:0) + ATP → ADP + H+ + 1,2-dihexadecanoyl-sn-glycerol 3-phosphate | cytosol | 2.7.1.107 | dgkA [ECW_m4408] | -
PGSA160: Phosphatidylglycerol synthase (n-C16:0) | CDP-1,2-dihexadecanoylglycerol + Glycerol 3-phosphate → CMP + H+ + Phosphatidylglycerophosphate (dihexadecanoyl, n-C16:0) | cytosol | 2.7.8.5 | pgsA [ECW_m2086] | -
PGPP160: Phosphatidylglycerol phosphate phosphatase (n-C16:0) | H2O + Phosphatidylglycerophosphate (dihexadecanoyl, n-C16:0) → Phosphatidylglycerol (dihexadecanoyl, n-C16:0) + Phosphate | cytosol | 3.1.3.27 | pgpA [ECW_m0487] or pgpB [ECW_m1372] | -
LPLIPAL2ATE160: Lysophospholipase L2 (acyltransferase, 2-acyl-glycerophosphoethanolamine, n-C16:0) | 2-Acyl-sn-glycero-3-phosphoethanolamine (n-C16:0) + Phosphatidylglycerol (dihexadecanoyl, n-C16:0) → Acyl phosphatidylglycerol (n-C16:0) + Sn-Glycero-3-phosphoethanolamine | cytosol | - | pldB [ECW_m4127] | -
LPLIPAL2ATG160: Lysophospholipase L2 (acyltransferase, 2-acyl-glycerophosphoglycerol, n-C16:0) | 2-Acyl-sn-glycero-3-phosphoglycerol (n-C16:0) + Phosphatidylglycerol (dihexadecanoyl, n-C16:0) → Acyl phosphatidylglycerol (n-C16:0) + Glycerophosphoglycerol | cytosol | - | pldB [ECW_m4127] | -
PSSA160: Phosphatidylserine syntase (n-C16:0) | CDP-1,2-dihexadecanoylglycerol + L-Serine → CMP + H+ + Phosphatidylserine (dihexadecanoyl, n-C16:0) | cytosol | 2.7.8.8 | pssA [ECW_m2814] | -
PSD160: Phosphatidylserine decarboxylase (n-C16:0) | H+ + Phosphatidylserine (dihexadecanoyl, n-C16:0) → CO2 + Phosphatidylethanolamine (dihexadecanoyl, n-C16:0) | cytosol | 4.1.1.65 | psd [ECW_m4522] | -
APG3PAT161: Acyl-phosphate:glycerol-3-phosphate acyltransferase (C16:1) | Glycerol 3-phosphate + Hexadecanoyl-phosphate (n-C16:1) → 1-hexadec-9-enoyl-sn-glycerol 3-phosphate + H+ + Phosphate | cytosol | - | ygiH [ECW_m3326] | -
AGPAT161: 1-hexadec-7-enoyl-sn-glycerol 3-phosphate O-acyltransferase (n-C16:1) | 1-hexadec-9-enoyl-sn-glycerol 3-phosphate + Cis-hexadec-9-enoyl-[acyl-carrier protein] (n-C16:1) → Acyl carrier protein + 1,2-dihexadec-9-enoyl-sn-glycerol 3-phosphate | cytosol | 2.3.1.51 | plsC [ECW_m3288] | -
DASYN161: CDP-diacylglycerol synthetase (n-C16:1) | CTP + H+ + 1,2-dihexadec-9-enoyl-sn-glycerol 3-phosphate → CDP-1,2-dihexadec-9-enoylglycerol + Diphosphate | cytosol | 2.7.7.41 | cdsA [ECW_m0171] | -
CDAPPA161: CDP-Diacylglycerol pyrophostatase (n-C16:1) | CDP-1,2-dihexadec-9-enoylglycerol + H2O → CMP + 2 H+ + 1,2-dihexadec-9-enoyl-sn-glycerol 3-phosphate | cytosol | 3.6.1.26 | cdh [ECW_m4270] | -
PAPA161: Phosphatidate phosphatase (n-C16:1) | H2O + 1,2-dihexadec-9-enoyl-sn-glycerol 3-phosphate → 1,2-Diacyl-sn-glycerol (dihexadec-9-enoyl, n-C16:1) + Phosphate | cytosol | - | pgpB [ECW_m1372] | -
DAGK161: Diacylglycerol kinase (n-C16:1) | 1,2-Diacyl-sn-glycerol (dihexadec-9-enoyl, n-C16:1) + ATP → ADP + H+ + 1,2-dihexadec-9-enoyl-sn-glycerol 3-phosphate | cytosol | - | dgkA [ECW_m4408] | -
PGSA161: Phosphatidylglycerol synthase (n-C16:1) | CDP-1,2-dihexadec-9-enoylglycerol + Glycerol 3-phosphate → CMP + H+ + Phosphatidylglycerophosphate (dihexadec-9-enoyl, n-C16:1) | cytosol | 2.7.8.5 | pgsA [ECW_m2086] | -
PGPP161: Phosphatidylglycerol phosphate phosphatase (n-C16:1) | H2O + Phosphatidylglycerophosphate (dihexadec-9-enoyl, n-C16:1) → Phosphatidylglycerol (dihexadec-9-enoyl, n-C16:1) + Phosphate | cytosol | 3.1.3.27 | pgpB [ECW_m1372] or pgpA [ECW_m0487] | -
CFAS160G: Cyclopropane fatty acid synthase (Phosphatidylglycerol, n-C16:0) | 2 S-Adenosyl-L-methionine + Phosphatidylglycerol (dihexadec-9-enoyl, n-C16:1) → 2 S-Adenosyl-L-homocysteine + Cyclopropane phosphatidylglycerol (dihexadec-9,10-cyclo-anoyl, n-C16:0 cyclo) + 2 H+ | cytosol | 2.1.1.79 | cfa [ECW_m1828] | -
LPLIPAL2ATE161: Lysophospholipase L2 (acyltransferase, 2-acyl-glycerophosphoethanolamine, n-C16:1) | 2-Acyl-sn-glycero-3-phosphoethanolamine (n-C16:1) + Phosphatidylglycerol (dihexadec-9-enoyl, n-C16:1) → Acyl phosphatidylglycerol (n-C16:1) + Sn-Glycero-3-phosphoethanolamine | cytosol | - | pldB [ECW_m4127] | -
LPLIPAL2ATG161: Lysophospholipase L2 (acyltransferase, 2-acyl-glycerophosphoglycerol, n-C16:1) | 2-Acyl-sn-glycero-3-phosphoglycerol (n-C16:1) + Phosphatidylglycerol (dihexadec-9-enoyl, n-C16:1) → Acyl phosphatidylglycerol (n-C16:1) + Glycerophosphoglycerol | cytosol | - | pldB [ECW_m4127] | -
PSSA161: Phosphatidylserine syntase (n-C16:1) | CDP-1,2-dihexadec-9-enoylglycerol + L-Serine → CMP + H+ + Phosphatidylserine (dihexadec-9-enoyl, n-C16:1) | cytosol | 2.7.8.8 | pssA [ECW_m2814] | -
PSD161: Phosphatidylserine decarboxylase (n-C16:1) | H+ + Phosphatidylserine (dihexadec-9-enoyl, n-C16:1) → CO2 + Phosphatidylethanolamine (dihexadec-9enoyl, n-C16:1) | cytosol | 4.1.1.65 | psd [ECW_m4522] | -
CFAS160E: Cyclopropane fatty acid synthase (Phosphatidylethanolamine, n-C16:0) | 2 S-Adenosyl-L-methionine + Phosphatidylethanolamine (dihexadec-9enoyl, n-C16:1) → 2 S-Adenosyl-L-homocysteine + Cyclopropane phosphatidylethanolamine (dihexadec-9,10-cyclo-anoyl, n-C16:0 cyclo) + 2 H+ | cytosol | 2.1.1.79 | cfa [ECW_m1828] | -
APG3PAT180: Acyl-phosphate:glycerol-3-phosphate acyltransferase (C18:0) | Glycerol 3-phosphate + Octadecanoyl-phosphate (n-C18:0) → 1-octadecanoyl-sn-glycerol 3-phosphate + H+ + Phosphate | cytosol | - | ygiH [ECW_m3326] | -
AGPAT180: 1-octadecanoyl-sn-glycerol 3-phosphate O-acyltransferase (n-C18:0) | 1-octadecanoyl-sn-glycerol 3-phosphate + Octadecanoyl-ACP (n-C18:0ACP) → Acyl carrier protein + 1,2-dioctadecanoyl-sn-glycerol 3-phosphate | cytosol | 2.3.1.51 | plsC [ECW_m3288] | -
DASYN180: CDP-diacylglycerol synthetase (n-C18:0) | CTP + H+ + 1,2-dioctadecanoyl-sn-glycerol 3-phosphate → CDP-1,2-dioctadecanoylglycerol + Diphosphate | cytosol | 2.7.7.41 | cdsA [ECW_m0171] | -
CDAPPA180: CDP-Diacylglycerol pyrophostatase (n-C18:0) | CDP-1,2-dioctadecanoylglycerol + H2O → CMP + 2 H+ + 1,2-dioctadecanoyl-sn-glycerol 3-phosphate | cytosol | 3.6.1.26 | cdh [ECW_m4270] | -
PAPA180: Phosphatidate phosphatase (n-C18:0) | H2O + 1,2-dioctadecanoyl-sn-glycerol 3-phosphate → 1,2-Diacyl-sn-glycerol (dioctadecanoyl, n-C18:0) + Phosphate | cytosol | - | pgpB [ECW_m1372] | -
DAGK180: Diacylglycerol kinase (n-C18:0) | 1,2-Diacyl-sn-glycerol (dioctadecanoyl, n-C18:0) + ATP → ADP + H+ + 1,2-dioctadecanoyl-sn-glycerol 3-phosphate | cytosol | - | dgkA [ECW_m4408] | -
PGSA180: Phosphatidylglycerol synthase (n-C18:0) | CDP-1,2-dioctadecanoylglycerol + Glycerol 3-phosphate → CMP + H+ + Phosphatidylglycerophosphate (dioctadecanoyl, n-C18:0) | cytosol | 2.7.8.5 | pgsA [ECW_m2086] | -
PGPP180: Phosphatidylglycerol phosphate phosphatase (n-C18:0) | H2O + Phosphatidylglycerophosphate (dioctadecanoyl, n-C18:0) → Phosphatidylglycerol (dioctadecanoyl, n-C18:0) + Phosphate | cytosol | 3.1.3.27 | pgpA [ECW_m0487] or pgpB [ECW_m1372] | -
LPLIPAL2ATE180: Lysophospholipase L2 (acyltransferase, 2-acyl-glycerophosphoethanolamine, n-C18:0) | 2-Acyl-sn-glycero-3-phosphoethanolamine (n-C18:0) + Phosphatidylglycerol (dioctadecanoyl, n-C18:0) → Acyl phosphatidylglycerol (n-C18:0) + Sn-Glycero-3-phosphoethanolamine | cytosol | - | pldB [ECW_m4127] | -
LPLIPAL2ATG180: Lysophospholipase L2 (acyltransferase, 2-acyl-glycerophosphoglycerol, n-C18:0) | 2-Acyl-sn-glycero-3-phosphoglycerol (n-C18:0) + Phosphatidylglycerol (dioctadecanoyl, n-C18:0) → Acyl phosphatidylglycerol (n-C18:0) + Glycerophosphoglycerol | cytosol | - | pldB [ECW_m4127] | -
PSSA180: Phosphatidylserine syntase (n-C18:0) | CDP-1,2-dioctadecanoylglycerol + L-Serine → CMP + H+ + Phosphatidylserine (dioctadecanoyl, n-C18:0) | cytosol | 2.7.8.8 | pssA [ECW_m2814] | -
PSD180: Phosphatidylserine decarboxylase (n-C18:0) | H+ + Phosphatidylserine (dioctadecanoyl, n-C18:0) → CO2 + Phosphatidylethanolamine (dioctadecanoyl, n-C18:0) | cytosol | 4.1.1.65 | psd [ECW_m4522] | -
APG3PAT181: Acyl-phosphate:glycerol-3-phosphate acyltransferase (C18:1) | Glycerol 3-phosphate + Octadecanoyl-phosphate (n-C18:1) → 1-octadec-11-enoyl-sn-glycerol 3-phosphate + H+ + Phosphate | cytosol | - | ygiH [ECW_m3326] | -
AGPAT181: 1-octadec-7-enoyl-sn-glycerol 3-phosphate O-acyltransferase (n-C18:1) | 1-octadec-11-enoyl-sn-glycerol 3-phosphate + Cis-octadec-11-enoyl-[acyl-carrier protein] (n-C18:1) → Acyl carrier protein + 1,2-dioctadec-11-enoyl-sn-glycerol 3-phosphate | cytosol | 2.3.1.51 | plsC [ECW_m3288] | -
DASYN181: CDP-diacylglycerol synthetase (n-C18:1) | CTP + H+ + 1,2-dioctadec-11-enoyl-sn-glycerol 3-phosphate → CDP-1,2-dioctadec-11-enoylglycerol + Diphosphate | cytosol | 2.7.7.41 | cdsA [ECW_m0171] | -
CDAPPA181: CDP-Diacylglycerol pyrophostatase (n-C18:1) | CDP-1,2-dioctadec-11-enoylglycerol + H2O → CMP + 2 H+ + 1,2-dioctadec-11-enoyl-sn-glycerol 3-phosphate | cytosol | 3.6.1.26 | cdh [ECW_m4270] | -
PAPA181: Phosphatidate phosphatase (n-C18:1) | H2O + 1,2-dioctadec-11-enoyl-sn-glycerol 3-phosphate → 1,2-Diacyl-sn-glycerol (dioctadec-11-enoyl, n-C18:1) + Phosphate | cytosol | - | pgpB [ECW_m1372] | -
DAGK181: Diacylglycerol kinase (n-C18:1) | 1,2-Diacyl-sn-glycerol (dioctadec-11-enoyl, n-C18:1) + ATP → ADP + H+ + 1,2-dioctadec-11-enoyl-sn-glycerol 3-phosphate | cytosol | - | dgkA [ECW_m4408] | -
PGSA181: Phosphatidylglycerol synthase (n-C18:1) | CDP-1,2-dioctadec-11-enoylglycerol + Glycerol 3-phosphate → CMP + H+ + Phosphatidylglycerophosphate (dioctadec-11-enoyl, n-C18:1) | cytosol | 2.7.8.5 | pgsA [ECW_m2086] | -
PGPP181: Phosphatidylglycerol phosphate phosphatase (n-C18:1) | H2O + Phosphatidylglycerophosphate (dioctadec-11-enoyl, n-C18:1) → Phosphatidylglycerol (dioctadec-11-enoyl, n-C18:1) + Phosphate | cytosol | 3.1.3.27 | pgpB [ECW_m1372] or pgpA [ECW_m0487] | -
CFAS180G: Cyclopropane fatty acid synthase (Phosphatidylglycerol, n-C18:0) | 2 S-Adenosyl-L-methionine + Phosphatidylglycerol (dioctadec-11-enoyl, n-C18:1) → 2 S-Adenosyl-L-homocysteine + Cyclopropane phosphatidylglycerol (dioctadec-11,12-cyclo-anoyl, n-C18:0 cyclo) + 2 H+ | cytosol | 2.1.1.79 | cfa [ECW_m1828] | -
LPLIPAL2ATE181: Lysophospholipase L2 (acyltransferase, 2-acyl-glycerophosphoethanolamine, n-C18:1) | 2-Acyl-sn-glycero-3-phosphoethanolamine (n-C18:1) + Phosphatidylglycerol (dioctadec-11-enoyl, n-C18:1) → Acyl phosphatidylglycerol (n-C18:1) + Sn-Glycero-3-phosphoethanolamine | cytosol | - | pldB [ECW_m4127] | -
LPLIPAL2ATG181: Lysophospholipase L2 (acyltransferase, 2-acyl-glycerophosphoglycerol, n-C18:1) | 2-Acyl-sn-glycero-3-phosphoglycerol (n-C18:1) + Phosphatidylglycerol (dioctadec-11-enoyl, n-C18:1) → Acyl phosphatidylglycerol (n-C18:1) + Glycerophosphoglycerol | cytosol | - | pldB [ECW_m4127] | -
PSSA181: Phosphatidylserine syntase (n-C18:1) | CDP-1,2-dioctadec-11-enoylglycerol + L-Serine → CMP + H+ + Phosphatidylserine (dioctadec-11-enoyl, n-C18:1) | cytosol | 2.7.8.8 | pssA [ECW_m2814] | -
PSD181: Phosphatidylserine decarboxylase (n-C18:1) | H+ + Phosphatidylserine (dioctadec-11-enoyl, n-C18:1) → CO2 + Phosphatidylethanolamine (dioctadec-11-enoyl, n-C18:1) | cytosol | 4.1.1.65 | psd [ECW_m4522] | -
CFAS180E: Cyclopropane fatty acid synthase (Phosphatidylethanolamine, n-C18:0) | 2 S-Adenosyl-L-methionine + Phosphatidylethanolamine (dioctadec-11-enoyl, n-C18:1) → 2 S-Adenosyl-L-homocysteine + Cyclopropane phosphatidylethanolamine (dioctadec-11,12-cyclo-anoyl, n-C18:0 cyclo) + 2 H+ | cytosol | 2.1.1.79 | cfa [ECW_m1828] | -
G3PAT120: Glycerol-3-phosphate acyltransferase (C12:0) | Dodecanoyl-ACP (n-C12:0ACP) + Glycerol 3-phosphate → 1-dodecanoyl-sn-glycerol 3-phosphate + Acyl carrier protein | cytosol | 2.3.1.15 | acpP [ECW_m1202] and plsB [ECW_m4407] | -
G3PAT140: Glycerol-3-phosphate acyltransferase (C14:0) | Glycerol 3-phosphate + Myristoyl-ACP (n-C14:0ACP) → 1-tetradecanoyl-sn-glycerol 3-phosphate + Acyl carrier protein | cytosol | 2.3.1.15 | acpP [ECW_m1202] and plsB [ECW_m4407] | -
G3PAT141: Glycerol-3-phosphate acyltransferase (C14:1) | Glycerol 3-phosphate + Cis-tetradec-7-enoyl-[acyl-carrier protein] (n-C14:1) → 1-tetradec-7-enoyl-sn-glycerol 3-phosphate + Acyl carrier protein | cytosol | 2.3.1.15 | acpP [ECW_m1202] and plsB [ECW_m4407] | -
G3PAT160: Glycerol-3-phosphate acyltransferase (C16:0) | Glycerol 3-phosphate + Palmitoyl-ACP (n-C16:0ACP) → 1-hexadecanoyl-sn-glycerol 3-phosphate + Acyl carrier protein | cytosol | 2.3.1.15 | acpP [ECW_m1202] and plsB [ECW_m4407] | -
G3PAT161: Glycerol-3-phosphate acyltransferase (C16:1) | Glycerol 3-phosphate + Cis-hexadec-9-enoyl-[acyl-carrier protein] (n-C16:1) → 1-hexadec-9-enoyl-sn-glycerol 3-phosphate + Acyl carrier protein | cytosol | 2.3.1.15 | acpP [ECW_m1202] and plsB [ECW_m4407] | -
G3PAT180: Glycerol-3-phosphate acyltransferase (C18:0) | Glycerol 3-phosphate + Octadecanoyl-ACP (n-C18:0ACP) → 1-octadecanoyl-sn-glycerol 3-phosphate + Acyl carrier protein | cytosol | 2.3.1.15 | acpP [ECW_m1202] and plsB [ECW_m4407] | -
G3PAT181: Glycerol-3-phosphate acyltransferase (C18:1) | Glycerol 3-phosphate + Cis-octadec-11-enoyl-[acyl-carrier protein] (n-C18:1) → 1-octadec-11-enoyl-sn-glycerol 3-phosphate + Acyl carrier protein | cytosol | 2.3.1.15 | acpP [ECW_m1202] and plsB [ECW_m4407] | -
PSSA140: Phosphatidylserine syntase (n-C14:0) | CDP-1,2-ditetradecanoylglycerol + L-Serine → CMP + H+ + Phosphatidylserine (ditetradecanoyl, n-C14:0) | cytosol | - | pssA [ECW_m2814] | -
PSD140: Phosphatidylserine decarboxylase (n-C14:0) | H+ + Phosphatidylserine (ditetradecanoyl, n-C14:0) → CO2 + Phosphatidylethanolamine (ditetradecanoyl, n-C14:0) | cytosol | - | psd [ECW_m4522] | -
LPLIPAL2ATG120: Lysophospholipase L2 (acyltransferase, 2-acyl-glycerophosphoglycerol, n-C12:0) | 2-Acyl-sn-glycero-3-phosphoglycerol (n-C12:0) + Phosphatidylglycerol (didodecanoyl, n-C12:0) → Acyl phosphatidylglycerol (n-C12:0) + Glycerophosphoglycerol | cytosol | - | pldB [ECW_m4127] | -
PSSA120: Phosphatidylserine syntase (n-C12:0) | CDP-1,2-didodecanoylglycerol + L-Serine → CMP + H+ + Phosphatidylserine (didodecanoyl, n-C12:0) | cytosol | 2.7.8.8 | pssA [ECW_m2814] | -
PSD120: Phosphatidylserine decarboxylase (n-C12:0) | H+ + Phosphatidylserine (didodecanoyl, n-C12:0) → CO2 + Phosphatidylethanolamine (didodecanoyl, n-C12:0) | cytosol | 4.1.1.65 | psd [ECW_m4522] | -
APH120: Acylphosphatase (C12:0) | Dodecanoly-phosphate (n-C12:0) + H2O → Dodecanoate (n-C12:0) + 2 H+ + Phosphate | cytosol | - | yccX [ECW_m1078] | -
2AGPEAT120: 2-acyl-glycerophospho-ethanolamine acyltransferase (n-C12:0) | 2-Acyl-sn-glycero-3-phosphoethanolamine (n-C12:0) + ATP + Dodecanoate (n-C12:0) → AMP + Phosphatidylethanolamine (didodecanoyl, n-C12:0) + Diphosphate | cytosol | - | aas [ECW_m3079] | -
2AGPGAT120: 2-acyl-glycerophospho-glycerol acyltransferase (n-C12:0) | 2-Acyl-sn-glycero-3-phosphoglycerol (n-C12:0) + ATP + Dodecanoate (n-C12:0) → AMP + Phosphatidylglycerol (didodecanoyl, n-C12:0) + Diphosphate | cytosol | - | aas [ECW_m3079] | -
ACPPAT140: Acyl-(acyl carrier protein):phosphate acyltransferase (C14:0) | H+ + Myristoyl-ACP (n-C14:0ACP) + Phosphate → Acyl carrier protein + Tetradecanoyl-phosphate (n-C14:0) | cytosol | - | acpP [ECW_m1202] and plsX [ECW_m1198] | -
APH140: Acylphosphatase (C14:0) | H2O + Tetradecanoyl-phosphate (n-C14:0) → 2 H+ + Phosphate + Tetradecanoate (n-C14:0) | cytosol | - | yccX [ECW_m1078] | -
2AGPEAT140: 2-acyl-glycerophospho-ethanolamine acyltransferase (n-C14:0) | 2-Acyl-sn-glycero-3-phosphoethanolamine (n-C14:0) + ATP + Tetradecanoate (n-C14:0) → AMP + Phosphatidylethanolamine (ditetradecanoyl, n-C14:0) + Diphosphate | cytosol | - | aas [ECW_m3079] | -
2AGPGAT140: 2-acyl-glycerophospho-glycerol acyltransferase (n-C14:0) | 2-Acyl-sn-glycero-3-phosphoglycerol (n-C14:0) + ATP + Tetradecanoate (n-C14:0) → AMP + Phosphatidylglycerol (ditetradecanoyl, n-C14:0) + Diphosphate | cytosol | - | aas [ECW_m3079] | -
ACPPAT141: Acyl-(acyl carrier protein):phosphate acyltransferase (C14:1) | H+ + Phosphate + Cis-tetradec-7-enoyl-[acyl-carrier protein] (n-C14:1) → Acyl carrier protein + Tetradecanoyl-phosphate (n-C14:1) | cytosol | - | acpP [ECW_m1202] and plsX [ECW_m1198] | -
APH141: Acylphosphatase (C14:1) | H2O + Tetradecanoyl-phosphate (n-C14:1) → 2 H+ + Phosphate + Tetradecenoate (n-C14:1) | cytosol | - | yccX [ECW_m1078] | -
2AGPEAT141: 2-acyl-glycerophospho-ethanolamine acyltransferase (n-C14:1) | 2-Acyl-sn-glycero-3-phosphoethanolamine (n-C14:1) + ATP + Tetradecenoate (n-C14:1) → AMP + Phosphatidylethanolamine (ditetradec-7-enoyl, n-C14:1) + Diphosphate | cytosol | - | aas [ECW_m3079] | -
2AGPGAT141: 2-acyl-glycerophospho-glycerol acyltransferase (n-C14:1) | 2-Acyl-sn-glycero-3-phosphoglycerol (n-C14:1) + ATP + Tetradecenoate (n-C14:1) → AMP + Phosphatidylglycerol (ditetradec-7-enoyl, n-C14:1) + Diphosphate | cytosol | - | aas [ECW_m3079] | -
ACPPAT160: Acyl-(acyl carrier protein):phosphate acyltransferase (C16:0) | H+ + Palmitoyl-ACP (n-C16:0ACP) + Phosphate → Acyl carrier protein + Hexadecanoyl-phosphate (n-C16:0) | cytosol | - | acpP [ECW_m1202] and plsX [ECW_m1198] | -
APH160: Acylphosphatase (C16:0) | H2O + Hexadecanoyl-phosphate (n-C16:0) → 2 H+ + Hexadecanoate (n-C16:0) + Phosphate | cytosol | - | yccX [ECW_m1078] | -
2AGPEAT160: 2-acyl-glycerophospho-ethanolamine acyltransferase (n-C16:0) | 2-Acyl-sn-glycero-3-phosphoethanolamine (n-C16:0) + ATP + Hexadecanoate (n-C16:0) → AMP + Phosphatidylethanolamine (dihexadecanoyl, n-C16:0) + Diphosphate | cytosol | 2.3.1.40 | aas [ECW_m3079] | -
2AGPGAT160: 2-acyl-glycerophospho-glycerol acyltransferase (n-C16:0) | 2-Acyl-sn-glycero-3-phosphoglycerol (n-C16:0) + ATP + Hexadecanoate (n-C16:0) → AMP + Phosphatidylglycerol (dihexadecanoyl, n-C16:0) + Diphosphate | cytosol | - | aas [ECW_m3079] | -
ACPPAT161: Acyl-(acyl carrier protein):phosphate acyltransferase (C16:1) | H+ + Cis-hexadec-9-enoyl-[acyl-carrier protein] (n-C16:1) + Phosphate → Acyl carrier protein + Hexadecanoyl-phosphate (n-C16:1) | cytosol | - | acpP [ECW_m1202] and plsX [ECW_m1198] | -
APH161: Acylphosphatase (C16:1) | H2O + Hexadecanoyl-phosphate (n-C16:1) → 2 H+ + Hexadecenoate (n-C16:1) + Phosphate | cytosol | - | yccX [ECW_m1078] | -
2AGPEAT161: 2-acyl-glycerophospho-ethanolamine acyltransferase (n-C16:1) | 2-Acyl-sn-glycero-3-phosphoethanolamine (n-C16:1) + ATP + Hexadecenoate (n-C16:1) → AMP + Phosphatidylethanolamine (dihexadec-9enoyl, n-C16:1) + Diphosphate | cytosol | - | aas [ECW_m3079] | -
2AGPGAT161: 2-acyl-glycerophospho-glycerol acyltransferase (n-C16:1) | 2-Acyl-sn-glycero-3-phosphoglycerol (n-C16:1) + ATP + Hexadecenoate (n-C16:1) → AMP + Phosphatidylglycerol (dihexadec-9-enoyl, n-C16:1) + Diphosphate | cytosol | - | aas [ECW_m3079] | -
ACPPAT180: Acyl-(acyl carrier protein):phosphate acyltransferase (C18:0) | H+ + Octadecanoyl-ACP (n-C18:0ACP) + Phosphate → Acyl carrier protein + Octadecanoyl-phosphate (n-C18:0) | cytosol | - | acpP [ECW_m1202] and plsX [ECW_m1198] | -
APH180: Acylphosphatase (C18:0) | H2O + Octadecanoyl-phosphate (n-C18:0) → 2 H+ + Octadecanoate (n-C18:0) + Phosphate | cytosol | - | yccX [ECW_m1078] | -
2AGPEAT180: 2-acyl-glycerophospho-ethanolamine acyltransferase (n-C18:0) | 2-Acyl-sn-glycero-3-phosphoethanolamine (n-C18:0) + ATP + Octadecanoate (n-C18:0) → AMP + Phosphatidylethanolamine (dioctadecanoyl, n-C18:0) + Diphosphate | cytosol | 2.3.1.40 | aas [ECW_m3079] | -
2AGPGAT180: 2-acyl-glycerophospho-glycerol acyltransferase (n-C18:0) | 2-Acyl-sn-glycero-3-phosphoglycerol (n-C18:0) + ATP + Octadecanoate (n-C18:0) → AMP + Phosphatidylglycerol (dioctadecanoyl, n-C18:0) + Diphosphate | cytosol | - | aas [ECW_m3079] | -
ACPPAT181: Acyl-(acyl carrier protein):phosphate acyltransferase (C18:1) | H+ + Cis-octadec-11-enoyl-[acyl-carrier protein] (n-C18:1) + Phosphate → Acyl carrier protein + Octadecanoyl-phosphate (n-C18:1) | cytosol | - | acpP [ECW_m1202] and plsX [ECW_m1198] | -
APH181: Acylphosphatase (C18:1) | H2O + Octadecanoyl-phosphate (n-C18:1) → 2 H+ + Octadecenoate (n-C18:1) + Phosphate | cytosol | - | yccX [ECW_m1078] | -
2AGPEAT181: 2-acyl-glycerophospho-ethanolamine acyltransferase (n-C18:1) | 2-Acyl-sn-glycero-3-phosphoethanolamine (n-C18:1) + ATP + Octadecenoate (n-C18:1) → AMP + Phosphatidylethanolamine (dioctadec-11-enoyl, n-C18:1) + Diphosphate | cytosol | - | aas [ECW_m3079] | -
2AGPGAT181: 2-acyl-glycerophospho-glycerol acyltransferase (n-C18:1) | 2-Acyl-sn-glycero-3-phosphoglycerol (n-C18:1) + ATP + Octadecenoate (n-C18:1) → AMP + Phosphatidylglycerol (dioctadec-11-enoyl, n-C18:1) + Diphosphate | cytosol | - | aas [ECW_m3079] | -